3-hydroxy-cis-D9-hexaecenoyl-ACPs (cpd22062) in ModelSEED biochemistry

formula C27H48N2O9PRS, charge -2; SMILES *[NH2+][C@@H](COP(=O)([O-])OCC(C)(C)[C@@H](O)C(=O)NCCC(=O)NCCSC(=O)C[C@H](O)CCCCC/C=C\CCCCCC)C(*)=O

Synonyms: O-[S-(3R)-hydroxy-(9Z)-hexadecenoylpantetheine-4'-phosphoryl]-L-serine residue; a (3R)-3-hydroxy cis delta9-hexadecenoyl-[acp]; a (3R,9Z)-3-hydroxyhexadec-9-enoyl-[acp]; a 3-hydroxy cis delta9-hexadecenoyl-[acp]

MetaCyc 3-hydroxy-cis-D9-hexaecenoyl-ACPs; ChEBI 138407; BiGG 3hcpalm9eACP

Formed in:
- NADPH + 3-oxo-cis-D9-hexadecenoyl-ACPs <=> NADP + 3-hydroxy-cis-D9-hexaecenoyl-ACPs (rxn21013, EC 1.1.1.100)
Consumed in:
- 3-hydroxy-cis-D9-hexaecenoyl-ACPs <=> H2O + Trans-D3-cis-D9-hexadecenoyl-ACPs (rxn21014, EC 4.2.1.59)